PLC-beta (phospholipase C-beta isozymes)
Signalling relations curated in SPIKE. Organism: Homo sapiens.

- Family with members: PLCB1, PLCB2, PLCB3, PLCB4
- Interacts with: PARD6 (IP) [PMID 15782111]; PARD3 (IP) [PMID 15782111]